RHEA:73055: estrone 3-sulfate(out) + hydrogencarbonate(in) = estrone 3-sulfate(in) + hydrogencarbonate(out)

Left side:
- estrone 3-sulfate [estrone 3-sulfate(1−)] (outside): CHEBI:60050; formula C18H21O5S, charge -1; SMILES C[C@]12CC[C@@H]3c4ccc(OS(=O)(=O)[O-])cc4CC[C@H]3[C@@H]1CCC2=O
- hydrogencarbonate (inside): CHEBI:17544; formula CHO3, charge -1; SMILES O=C([O-])O
Right side:
- estrone 3-sulfate [estrone 3-sulfate(1−)] (inside): CHEBI:60050; formula C18H21O5S, charge -1; SMILES C[C@]12CC[C@@H]3c4ccc(OS(=O)(=O)[O-])cc4CC[C@H]3[C@@H]1CCC2=O
- hydrogencarbonate (outside): CHEBI:17544; formula CHO3, charge -1; SMILES O=C([O-])O
Reaction SMILES (left to right): [H][C@@]12CCC3=C(C=CC(OS(=O)(=O)[O-])=C3)[C@@]1([H])CC[C@]1(C)C(=O)CC[C@@]21[H].O=C([O-])O>>[H][C@@]12CCC3=C(C=CC(OS(=O)(=O)[O-])=C3)[C@@]1([H])CC[C@]1(C)C(=O)CC[C@@]21[H].O=C([O-])O
Status: approved, transport across a membrane, chemically balanced.

Enzymes curated in Swiss-Prot (5 proteins, 3 organisms):
- Homo sapiens (Human): SLCO2B1, Solute carrier organic anion transporter family member 2B1 (O94956; experimental; PMID:19129463); SLCO1B3, Solute carrier organic anion transporter family member 1B3 (Q9NPD5; experimental; PMID:19129463)
- Rattus norvegicus (Rat): Slco1a1, Solute carrier organic anion transporter family member 1A1 (P46720; experimental; PMID:19129463)
- Mus musculus (Mouse): Slco2b1, Solute carrier organic anion transporter family member 2B1 (Q8BXB6; by similarity); Slco1a1, Solute carrier organic anion transporter family member 1A1 (Q9QXZ6; curator inference; PMID:10600646, PMID:11267661)

Literature: PMID:19129463
